mannosylglucosylglycerate synthase
KEGG ortholog K22908
Symbol: mggS
EC: 2.4.1.-

## Functional classification
- KEGG Orthology (KO) > Brite Hierarchies > Protein families: metabolism > Glycosyltransferases
- Glycosyltransferases > Polysaccharide > Bacterial polysaccharide (excluding LPS)

## Cross-references
- COG: COG0438
- CAZy: GT4

## References
- Fernandes C et al. Two alternative pathways for the synthesis of the rare compatible solute mannosylglucosylglycerate in Petrotoga mobilis. J Bacteriol 192:1624-33 (2010) PMID:20061481
